Pathway figure: Ethanol‐induced formation of colorectal tumours and precursors in a mouse model of Lynch syndrome
Paper: Ethanol‐induced formation of colorectal tumours and precursors in a mouse model of Lynch syndrome . Guia Cerretelli, et al. J Pathol. 2021 Dec;255(4):464-474. PMC9291843, F6
Possible Homo sapiens genes, matched automatically to the figure's text: BPIFA4P, MRC1, MSH2, ATM, TP53, TP63, TP73

Caption: Schematic diagram of the proposed model of the MMR/ethanol/acetaldehyde gene–environment interactions in both MMR‐proficient (upper panel) and MMR‐deficient (lower panel) colonic epithelial cells. Upon ethanol/acetaldehyde exposure, in some colonic epithelial stem cells there is DNA base damage that normally would be recognised and repaired by the MMR system, or if unrepaired this base damage may induce replication errors, such as base mismatches or insertion/deletion loops (InDels), during S‐phase of the cell cycle. Here, the MMR‐proficient cell is able to activate DNA mismatch repair of the (MMR‐recognised) base damage, bringing about either cell cycle arrest in the context of mild DNA damage to allow DNA repair or cell death by apoptosis for more severe DNA damage. By contrast, the MMR‐deficient cell (dMMR due to mutant Msh2) is unable to activate the MMR signalling pathway and so there is neither cell cycle arrest nor apoptosis, resulting in aberrant survival of DNA‐damaged cells that can undergo ethanol‐induced subsequent proliferation. The proliferating dMMR stem cells populate the colonic crypt and expand further to form dMMR crypt foci. Stimulated by ethanol to undergo increased proliferation, these cells form hyperproliferative crypts whilst remaining subject to ongoing DNA damage from continued exposure to ethanol/acetaldehyde. These dMMR cells can accumulate mutations reflecting dMMR genomic instability and are consequently at increased risk of tumour formation, thus explaining the acceleration of colonic adenoma formation and increased probability of evolution to adenocarcinoma.
